Biotransformation rule bt0021: 1-Oxo 2- or 3-ene derivative -> 1-Oxo-3-hydroxy derivative (EAWAG-BBD)

Aerobic Likelihood: Neutral
EAWAG-BBD Reaction(s):
- 5-Chloro-2-oxopent-4-enoate ([O-]C(=O)C(=O)C\C=C\Cl) + H2O => 5-Chloro-4-hydroxy-2-oxopentanate (OC(CCl)CC(=O)C([O-])=O); catalysed by 5-Chloro-2-oxopent-4-enoate hydratase (EC 4.2.1.-); reference: Arensdorf JJ, Focht DD. Appl Environ Microbiol (1995) 61(2): 443-7.
- cis-3-Chloroacrylic acid ([O-]C(=O)\C=C/Cl) + H2O => Malonate semialdehyde ([O-]C(=O)CC=O) + H+ + H+ + Cl-; catalysed by cis-chloroacrylic acid dehalogenase (EC 3.8.1.-); via [3-Chloro-3-hydroxypropionate]; reference: Poelarends GJ, Wilkens M, Larkin MJ, van Elsas JD, Janssen DB. Appl Environ Microbiol (1998) 64(8): 2931-6.
- trans-3-Chloroacrylic acid ([O-]C(=O)\C=C\Cl) + H2O => Malonate semialdehyde ([O-]C(=O)CC=O) + H+ + H+ + Cl-; catalysed by trans-3-chloroacrylic acid dehalogenase (EC 3.8.1.-); via [3-Chloro-3-hydroxypropanoate]; reference: Poelarends GJ, Wilkens M, Larkin MJ, van Elsas JD, Janssen DB. Appl Environ Microbiol (1998) 64(8): 2931-6.
- Cyclohex-1,5-diene-1-carboxyl-CoA (CC(C)(COP(O)(=O)OP(O)(=O)OCC1OC(C(O)C1OP(O)(O)=O)n1cnc2c(N)ncnc12)C(O)C(=O)NCCC(=O)NCCSC(=O)C1=CCCC=C1) + H2O => 6-Hydroxycyclohex-1-ene-1-carboxyl-CoA (CC(C)(COP(O)(=O)OP(O)(=O)OCC1OC(C(O)C1OP(O)(O)=O)n1cnc2c(N)ncnc12)C(O)C(=O)NCCC(=O)NCCSC(=O)C1=CCCCC1O); catalysed by dienoyl-CoA hydratase (EC 4.2.1.100); reference: Harwood CS, Gibson J. J Bacteriol (1997) 179(2): 301-9.
- Cyclohex-1-ene-1-carboxyl-CoA (CC(C)(COP(O)(=O)OP(O)(=O)OC[C@H]1O[C@H]([C@H](O)[C@@H]1OP(O)(O)=O)n1cnc2c(N)ncnc12)[C@@H](O)C(=O)NCCC(=O)NCCSC(=O)C1=CCCCC1) + H2O => 2-Hydroxycyclohexane-1-carboxyl-CoA (CC(C)(COP(O)(=O)OP(O)(=O)OCC1OC(C(O)C1OP(O)(O)=O)n1cnc2c(N)ncnc12)C(O)C(=O)NCCC(=O)NCCSC(=O)C1CCCCC1O); catalysed by cyclohex-1-ene-1-carboxyl-CoA hydratase (EC 4.2.1.-); reference: Koch J, Eisenreich W, Bacher A, Fuchs G. Eur J Biochem (1993) 211(3): 649-61.
- 3,4-Dehydroadipyl-CoA (CC(C)(COP([O-])(=O)OP([O-])(=O)OCC1OC(C(O)C1OP([O-])([O-])=O)n1cnc2c(N)ncnc12)C(O)C(=O)NCCC(=O)NCCSC(=O)C\C=C/CC([O-])=O) => Succinyl-CoA (CC(C)(COP(O)(=O)OP(O)(=O)OCC1OC(C(O)C1OP(O)(O)=O)n1cnc2c(N)ncnc12)C(O)C(=O)NCCC(=O)NCCSC(=O)CCC([O-])=O) + Acetyl-CoA (CC(=O)SCCNC(=O)CCNC(=O)C(O)C(C)(C)COP(O)(=O)OP(O)(=O)OCC1OC(C(O)C1OP(O)(O)=O)n1cnc2c(N)ncnc12); catalysed by no enzyme named; rule bt0337: Fatty acid (n) to Fatty acid (n-2); reference: Rather LJ, Knapp B, Haehnel W, Fuchs G. J Biol Chem (2010) 285(27): 20615-24.
- 6-Hydroxycyclohex-1-ene-1-carboxyl-CoA (CC(C)(COP(O)(=O)OP(O)(=O)OCC1OC(C(O)C1OP(O)(O)=O)n1cnc2c(N)ncnc12)C(O)C(=O)NCCC(=O)NCCSC(=O)C1=CCCCC1O) + H2O => 2,6-Dihydroxycyclohexane-1-carboxyl-CoA (CC(C)(COP(O)(=O)OP(O)(=O)OCC1OC(C(O)C1OP(O)(O)=O)n1cnc2c(N)ncnc12)C(O)C(=O)NCCC(=O)NCCSC(=O)C1C(O)CCCC1O); catalysed by 6-hydroxycyclohex-1-ene-1-carboxyl-CoA hydratase (EC 4.2.1.-); reference: Harwood CS, Gibson J. J Bacteriol (1997) 179(2): 301-9.
- (2E,4E)-2-Hydroxyhexa-2,4-dienoate (C\C=C\C=C(\O)C([O-])=O) + H2O => 4-Hydroxy-2-oxohexanoate (CCC(O)CC(=O)C([O-])=O); catalysed by 2-hydroxyhexa-2,4-dienoate hydratase (EC 4.2.1.132); rule bt0044: Enol to Keto; reference: Horinouchi M, Hayashi T, Koshino H, Kurita T, Kudo T. Appl Environ Microbiol (2005) 71(9): 5275-81.
- cis-2-Hydroxypenta-2,4-dienoate (O\C(=C\C=C)C([O-])=O) + H2O => 4-Hydroxy-2-oxovalerate (CC(O)CC(=O)C([O-])=O); catalysed by 2-oxopent-4-enoate hydratase (EC 4.2.1.80); reference: Lau PC, Bergeron H, Labbe D, Wang Y, Brousseau R, Gibson DT. Gene (1994) 146(1): 7-13.
- Isohexenyl-glutaconyl-CoA (CC(C)=CCC\C(CC([O-])=O)=C/C(=O)SCCNC(=O)CCNC(=O)C(O)C(C)(C)COP(O)(=O)OP(O)(=O)OCC1OC(C(O)C1OP(O)(O)=O)n1cnc2c(N)ncnc12) + H2O => 3-Hydroxy-3-isohexeneylglutaryl-CoA (CC(C)=CCCC(O)(CC([O-])=O)CC(=O)SCCNC(=O)CCNC(=O)C(O)C(C)(C)COP(O)(=O)OP(O)(=O)OCC1OC(C(O)C1OP(O)(O)=O)n1cnc2c(N)ncnc12); catalysed by isohexenyl-glutaconyl-CoA hydratase (EC 4.2.1.57); reference: Hoschle B, Jendrossek D. Microbiology (2005) 151(Pt 7): 2277-83.
- (5R)-Menth-2-enone (CC(C)C1=CC[C@@H](C)CC1=O) + H2O => (5R)-3-Hydroxymenthone (CC(C)C1C(O)C[C@@H](C)CC1=O); catalysed by menth-2-enone hydratase (EC 4.2.1.-); reference: Hylemon PB, Harder J. FEMS Microbiol Rev (1998) 22(5): 475-88.
- cis-2-Methyl-5-isopropylhexa-2,5-dienoyl-CoA (CC(C)C(=C)C\C=C(\C)C(=O)SCCNC(=O)CCNC(=O)C(O)C(C)(C)COP(O)(=O)OP(O)(=O)OCC1OC(C(O)C1OP(O)(O)=O)n1cnc2c(N)ncnc12) + H2O => 3-Hydroxy-2,6-dimethyl-5-methylene-heptanoyl-CoA (CC(C)C(=C)CC(O)C(C)C(=O)SCCNC(=O)CCNC(=O)C(O)C(C)(C)COP(O)(=O)OP(O)(=O)OCC1OC(C(O)C1OP(O)(O)=O)n1cnc2c(N)ncnc12); catalysed by enoyl-CoA hydratase (EC 4.2.1.17); reference: Griffiths ET, Bociek SM, Harries PC, Jeffcoat R, Sissons DJ, Trudgill PW. J Bacteriol (1987) 169(11): 4972-9.
- trans-2-Methyl-5-isopropylhexa-2,5-dienoyl-CoA (CC(C)C(=C)C\C=C(/C)C(=O)SCCNC(=O)CCNC(=O)C(O)C(C)(C)COP(O)(=O)OP(O)(=O)OCC1OC(C(O)C1OP(O)(O)=O)n1cnc2c(N)ncnc12) + H2O => 3-Hydroxy-2,6-dimethyl-5-methylene-heptanoyl-CoA (CC(C)C(=C)CC(O)C(C)C(=O)SCCNC(=O)CCNC(=O)C(O)C(C)(C)COP(O)(=O)OP(O)(=O)OCC1OC(C(O)C1OP(O)(O)=O)n1cnc2c(N)ncnc12); catalysed by enoyl-CoA hydratase (EC 4.2.1.17); reference: Griffiths ET, Bociek SM, Harries PC, Jeffcoat R, Sissons DJ, Trudgill PW. J Bacteriol (1987) 169(11): 4972-9.
- Naphthyl-2-methylene-succinyl-CoA (CC(C)(COP(O)(=O)OP(O)(=O)OCC1OC(C(O)C1OP(O)(O)=O)n1cnc2c(N)ncnc12)C(O)C(=O)NCCC(=O)NCCSC(=O)C(\CC([O-])=O)=C\c1ccc2ccccc2c1) + H2O => Naphthyl-2-hydroxymethyl-succinyl-CoA (CC(C)(COP(O)(=O)OP(O)(=O)OCC1OC(C(O)C1OP(O)(O)=O)n1cnc2c(N)ncnc12)C(O)C(=O)NCCC(=O)NCCSC(=O)C(CC([O-])=O)C(O)c1ccc2ccccc2c1); catalysed by naphthyl-2-methylene-succinyl-CoA lyase (EC 4.2.1.-); reference: Safinowski M, Meckenstock RU. FEMS Microbiol Lett (2004) 240(1): 99-104.
- cis-2-Oxohept-3-ene-1,7-dioate ([O-]C(=O)CC\C=C/C(=O)C([O-])=O) + H2O => 2,4-Dihydroxy-hept-trans-2-ene-1,7-dioate (OC(CCC([O-])=O)\C=C(\O)C([O-])=O); catalysed by 2-oxo-hept-3-ene-1,7-dioate hydratase (EC 4.2.1.-); reference: Roper DI, Stringfellow JM, Cooper RA. Gene (1995) 156(1): 47-51.
- 2-Oxohex-trans-4-enoate (C\C=C\CC(=O)C([O-])=O) + H2O => 4-Hydroxy-2-oxohexanoate (CCC(O)CC(=O)C([O-])=O); catalysed by 2-oxopent-4-enoate hydratase (EC 4.2.1.80); reference: Harayama S, Rekik M, Ngai KL, Ornston LN. J Bacteriol (1989) 171(11): 6251-8.
- Perillyl-CoA (CC(=C)C1CCC(=CC1)C(=O)SCCNC(=O)CCNC(=O)C(O)C(C)(C)COP(O)(=O)OP(O)(=O)OCC1OC(C(O)C1OP(O)(O)=O)n1cnc2c(N)ncnc12) + H2O => 2-Hydroxy-4-isopropenylcyclohexane-1-carboxyl-CoA (CC(=C)C1CCC(C(O)C1)C(=O)SCCNC(=O)CCNC(=O)C(O)C(C)(C)COP(O)(=O)OP(O)(=O)OCC1OC(C(O)C1OP(O)(O)=O)n1cnc2c(N)ncnc12); catalysed by perillyl-CoA hydratase (EC 4.2.1.-); reference: van der Werf MJ, Swarts HJ, de Bont JA. Appl Environ Microbiol (1999) 65(5): 2092-102.
- E-Phenylitaconyl-CoA (CC(C)(COP(O)(=O)OP(O)(=O)OCC1OC(C(O)C1OP(O)(O)=O)n1cnc2c(N)ncnc12)C(O)C(=O)NCCC(=O)NCCSC(=O)C(\CC([O-])=O)=C\c1ccccc1) + H2O => (Hydroxymethylphenyl)succinyl-CoA (CC(C)(COP(O)(=O)OP(O)(=O)OCC1OC(C(O)C1OP(O)(O)=O)n1cnc2c(N)ncnc12)C(O)C(=O)NCCC(=O)NCCSC(=O)C(CC([O-])=O)C(O)c1ccccc1); catalysed by E-phenylitaconyl-CoA hydratase (EC 4.2.1.-); reference: Beller HR, Spormann AM. J Bacteriol (1997) 179(3): 670-6.
- 3-(4-Sulfophenyl)butyrate enoyl-CoA (C\C(=C\C(=O)SCCNC(=O)CCNC(=O)C(O)C(C)(C)COP([O-])(=O)OP([O-])(=O)OCC1OC(C(O)C1OP([O-])([O-])=O)n1cnc2c(N)ncnc12)c1ccc(cc1)S([O-])(=O)=O) + H2O => 3-Hydroxy-3-(4-sulfophenyl)butyryl-CoA (CC(C)(COP([O-])(=O)OP([O-])(=O)OCC1OC(C(O)C1OP([O-])([O-])=O)n1cnc2c(N)ncnc12)C(O)C(=O)NCCC(=O)NCCSC(=O)CC(C)(O)c1ccc(cc1)S([O-])(=O)=O); catalysed by enoyl-CoA hydratase (EC 4.2.1.17); reference: Schleheck D, von Netzer F, Fleischmann T, Rentsch D, Huhn T, Cook AM, Kohler HP. Appl Environ Microbiol (2010) 76(1): 196-202.
Comments:
This rule handles the hydration of activated double bonds alpha or beta to the oxo group found in thioesters, carboxylates and ketones.
Similarities:
bt0335: trans-D2-Enoyl-CoA --> 3-Hydroxyacyl-CoA
Enzymes whose known reactions match this rule in silico (enviLink): 6-oxocyclohex-1-ene-1-carbonyl-CoA hydratase (EC 3.7.1.21); feruloyl-CoA hydratase/lyase (EC 4.1.2.61);  (EC 4.2.1.-); cyclohexa-1,5-dienecarbonyl-CoA hydratase (EC 4.2.1.100); 3alpha,7alpha,12alpha-trihydroxy-5beta-cholest-24-enoyl-CoA hydratase (EC 4.2.1.107); methanogen homoaconitase (EC 4.2.1.114); 2-hydroxyhexa-2,4-dienoate hydratase (EC 4.2.1.132); (methylthio)acryloyl-CoA hydratase (EC 4.2.1.155); enoyl-CoA hydratase (EC 4.2.1.17); (R)-2-methylmalate dehydratase (EC 4.2.1.35); isohexenyl-glutaconyl-CoA hydratase (EC 4.2.1.57); 2-oxopent-4-enoate hydratase (EC 4.2.1.80).